Organism: Thalassiosira pseudonana (Marine diatom) (Cyclotella nana)

Sub-pathway: L-ornithine and N-acetyl-L-glutamate from L-glutamate and N(2)-acetyl-L-ornithine (cyclic)
Step 1 of 1: Arginine biosynthesis bifunctional protein ArgJ, mitochondrial, gene THAPSDRAFT_2779, UniProt B8BVB6, EC 2.3.1.35, 2.3.1.1
  N(2)-acetyl-L-ornithine + L-glutamate = N-acetyl-L-glutamate + L-ornithine [RHEA:15349]
  L-glutamate + acetyl-CoA = N-acetyl-L-glutamate + CoA + H(+) [RHEA:24292]
  Location: Mitochondrion matrix
  Evidence for the pathway: by sequence model

Sub-pathway: N(2)-acetyl-L-ornithine from L-glutamate
Step 1 of 4: Arginine biosynthesis bifunctional protein ArgJ, mitochondrial, gene THAPSDRAFT_2779, UniProt B8BVB6, EC 2.3.1.35, 2.3.1.1
  N(2)-acetyl-L-ornithine + L-glutamate = N-acetyl-L-glutamate + L-ornithine [RHEA:15349]
  L-glutamate + acetyl-CoA = N-acetyl-L-glutamate + CoA + H(+) [RHEA:24292]
  Location: Mitochondrion matrix
  Function: Catalyzes two activities which are involved in the cyclic version of arginine biosynthesis: the synthesis of acetylglutamate from glutamate and acetyl-CoA, and of ornithine by transacetylation between acetylornithine and glutamate.
  Evidence for the pathway: by sequence model

Pathway: L-arginine biosynthesis (amino-acid biosynthesis) in Thalassiosira pseudonana (Marine diatom) (Cyclotella nana).
